RHEA:51292: L-methionyl-[protein] + a quinone + H2O = L-methionyl-(S)-S-oxide-[protein] + a quinol

Left side:
- L-methionyl-[protein]: GENERIC:12313; reactive part L-methionine residue (CHEBI:16044)
- a quinone [1,4-benzoquinones]: CHEBI:132124; formula C6O2R4, charge 0; SMILES [1*]C1=C([2*])C(=O)C([3*])=C([4*])C1=O
- H2O [water]: CHEBI:15377; formula H2O, charge 0; SMILES O
Right side:
- L-methionyl-(S)-S-oxide-[protein]: GENERIC:12315; reactive part L-methionine (S)-S-oxide residue (CHEBI:44120)
- a quinol [hydroquinones]: CHEBI:24646; formula C6H2O2R4, charge 0; SMILES [1*]c1c([2*])c(O)c([3*])c([4*])c1O
Reaction SMILES (left to right): *N[C@@H](CCSC)C(*)=O.[1*]C1=C([2*])C(=O)C([3*])=C([4*])C1=O.[H]O[H]>>*N[C@@H](CC[S@](C)=O)C(*)=O.[1*]C1=C(O)C([4*])=C([3*])C(O)=C1[2*]
Status: approved, chemically balanced.
Cross-references: EcoCyc RXN-17652; MetaCyc RXN-17652

Enzymes curated in Swiss-Prot (80 proteins, 80 organisms):
- Escherichia coli (strain K12): msrP, Protein-methionine-sulfoxide reductase catalytic subunit MsrP (P76342; experimental; PMID:26641313)
- Actinobacillus pleuropneumoniae serotype 3 (strain JL03): msrP, Protein-methionine-sulfoxide reductase catalytic subunit MsrP (B0BT06; by sequence model)
- Actinobacillus pleuropneumoniae serotype 5b (strain L20): msrP, Protein-methionine-sulfoxide reductase catalytic subunit MsrP (A3N3C8; by sequence model)
- Actinobacillus pleuropneumoniae serotype 7 (strain AP76): msrP, Protein-methionine-sulfoxide reductase catalytic subunit MsrP (B3GZ85; by sequence model)
- Actinobacillus succinogenes (strain ATCC 55618 / DSM 22257 / CCUG 43843 / 130Z): msrP, Protein-methionine-sulfoxide reductase catalytic subunit MsrP (A6VQE0; by sequence model)
- Agrobacterium fabrum (strain C58 / ATCC 33970) (Agrobacterium tumefaciens (strain C58)): msrP, Protein-methionine-sulfoxide reductase catalytic subunit MsrP (P58770; by sequence model)
- Anaeromyxobacter dehalogenans (strain 2CP-C): msrP, Protein-methionine-sulfoxide reductase catalytic subunit MsrP (Q2IGN2; by sequence model)
- Anaeromyxobacter dehalogenans (strain ATCC BAA-258 / DSM 21875 / 2CP-1): msrP, Protein-methionine-sulfoxide reductase catalytic subunit MsrP (B8J9Q0; by sequence model)
- Anaeromyxobacter sp. (strain K): msrP, Protein-methionine-sulfoxide reductase catalytic subunit MsrP (B4UGL0; by sequence model)
- Brucella melitensis biotype 1 (strain ATCC 23456 / CCUG 17765 / NCTC 10094 / 16M): msrP, Protein-methionine-sulfoxide reductase catalytic subunit MsrP (P0A4R0; by sequence model)
- Brucella suis biovar 1 (strain 1330): msrP, Protein-methionine-sulfoxide reductase catalytic subunit MsrP (P0A4R1; by sequence model)
- Burkholderia mallei (strain ATCC 23344): msrP, Protein-methionine-sulfoxide reductase catalytic subunit MsrP (Q62G98; by sequence model)
- Burkholderia pseudomallei (strain K96243): msrP, Protein-methionine-sulfoxide reductase catalytic subunit MsrP (Q63Q46; by sequence model)
- Campylobacter jejuni subsp. jejuni serotype O:2 (strain ATCC 700819 / NCTC 11168): msrP, Protein-methionine-sulfoxide reductase catalytic subunit MsrP (Q9PIC3; by sequence model)
- Caulobacter sp. (strain K31): msrP, Protein-methionine-sulfoxide reductase catalytic subunit MsrP (B0SVB3; by sequence model)
- Caulobacter vibrioides (strain ATCC 19089 / CIP 103742 / CB 15) (Caulobacter crescentus): msrP, Protein-methionine-sulfoxide reductase catalytic subunit MsrP (Q9A4T2; by sequence model)
- Chromobacterium violaceum (strain ATCC 12472 / DSM 30191 / JCM 1249 / CCUG 213 / NBRC 12614 / NCIMB 9131 / NCTC 9757 / MK): msrP, Protein-methionine-sulfoxide reductase catalytic subunit MsrP (Q7NZY0; by sequence model)
- Cronobacter sakazakii (strain ATCC BAA-894) (Enterobacter sakazakii): msrP, Protein-methionine-sulfoxide reductase catalytic subunit MsrP (A7MNQ9; by sequence model)
- Deinococcus radiodurans (strain ATCC 13939 / DSM 20539 / JCM 16871 / CCUG 27074 / LMG 4051 / NBRC 15346 / NCIMB 9279 / VKM B-1422 / R1): msrP, Protein-methionine-sulfoxide reductase catalytic subunit MsrP (Q9RRF6; by sequence model)
- Erwinia tasmaniensis (strain DSM 17950 / CFBP 7177 / CIP 109463 / NCPPB 4357 / Et1/99): msrP, Protein-methionine-sulfoxide reductase catalytic subunit MsrP (B2VGX7; by sequence model)
- Escherichia coli (strain 55989 / EAEC): msrP, Protein-methionine-sulfoxide reductase catalytic subunit MsrP (B7L8Y8; by sequence model)
- Escherichia coli (strain ATCC 8739 / DSM 1576 / NBRC 3972 / NCIMB 8545 / WDCM 00012 / Crooks): msrP, Protein-methionine-sulfoxide reductase catalytic subunit MsrP (B1IZU1; by sequence model)
- Escherichia coli (strain K12 / MC4100 / BW2952): msrP, Protein-methionine-sulfoxide reductase catalytic subunit MsrP (C4ZQP1; by sequence model)
- Escherichia coli (strain SE11): msrP, Protein-methionine-sulfoxide reductase catalytic subunit MsrP (B6I116; by sequence model)
- Escherichia coli (strain SMS-3-5 / SECEC): msrP, Protein-methionine-sulfoxide reductase catalytic subunit MsrP (B1LQN8; by sequence model)
- Escherichia coli (strain UTI89 / UPEC): msrP, Protein-methionine-sulfoxide reductase catalytic subunit MsrP (Q1RAH1; by sequence model)
- Escherichia coli O127:H6 (strain E2348/69 / EPEC): msrP, Protein-methionine-sulfoxide reductase catalytic subunit MsrP (B7USY1; by sequence model)
- Escherichia coli O139:H28 (strain E24377A / ETEC): msrP, Protein-methionine-sulfoxide reductase catalytic subunit MsrP (A7ZN92; by sequence model)
- Escherichia coli O157:H7: msrP, Protein-methionine-sulfoxide reductase catalytic subunit MsrP (Q8XB74; by sequence model)
- Escherichia coli O157:H7 (strain EC4115 / EHEC): msrP, Protein-methionine-sulfoxide reductase catalytic subunit MsrP (B5YSJ7; by sequence model)
- Escherichia coli O17:K52:H18 (strain UMN026 / ExPEC): msrP, Protein-methionine-sulfoxide reductase catalytic subunit MsrP (B7NBW2; by sequence model)
- Escherichia coli O1:K1 / APEC: msrP, Protein-methionine-sulfoxide reductase catalytic subunit MsrP (A1ACB6; by sequence model)
- Escherichia coli O45:K1 (strain S88 / ExPEC): msrP, Protein-methionine-sulfoxide reductase catalytic subunit MsrP (B7MCM4; by sequence model)
- Escherichia coli O6:H1 (strain CFT073 / ATCC 700928 / UPEC): msrP, Protein-methionine-sulfoxide reductase catalytic subunit MsrP (Q8FGI7; by sequence model)
- Escherichia coli O7:K1 (strain IAI39 / ExPEC): msrP, Protein-methionine-sulfoxide reductase catalytic subunit MsrP (B7NRB1; by sequence model)
- Escherichia coli O8 (strain IAI1): msrP, Protein-methionine-sulfoxide reductase catalytic subunit MsrP (B7M3A9; by sequence model)
- Escherichia coli O81 (strain ED1a): msrP, Protein-methionine-sulfoxide reductase catalytic subunit MsrP (B7MWF7; by sequence model)
- Escherichia coli O9:H4 (strain HS): msrP, Protein-methionine-sulfoxide reductase catalytic subunit MsrP (A8A1H0; by sequence model)
- Escherichia fergusonii (strain ATCC 35469 / DSM 13698 / CCUG 18766 / IAM 14443 / JCM 21226 / LMG 7866 / NBRC 102419 / NCTC 12128 / CDC 0568-73): msrP, Protein-methionine-sulfoxide reductase catalytic subunit MsrP (B7LRM8; by sequence model)
- Gluconobacter oxydans (strain 621H) (Gluconobacter suboxydans): msrP, Protein-methionine-sulfoxide reductase catalytic subunit MsrP (Q5FQ05; by sequence model)
- Haemophilus ducreyi (strain 35000HP / ATCC 700724): msrP, Protein-methionine-sulfoxide reductase catalytic subunit MsrP (Q7VKI8; by sequence model)
- Histophilus somni (strain 129Pt) (Haemophilus somnus): msrP, Protein-methionine-sulfoxide reductase catalytic subunit MsrP (Q0I4C9; by sequence model)
- Histophilus somni (strain 2336) (Haemophilus somnus): msrP, Protein-methionine-sulfoxide reductase catalytic subunit MsrP (B0UUL6; by sequence model)
- Methylococcus capsulatus (strain ATCC 33009 / NCIMB 11132 / Bath): msrP, Protein-methionine-sulfoxide reductase catalytic subunit MsrP (Q60AK7; by sequence model)
- Paramagnetospirillum magneticum (strain ATCC 700264 / AMB-1) (Magnetospirillum magneticum): msrP, Protein-methionine-sulfoxide reductase catalytic subunit MsrP (Q2W2Q1; by sequence model)
- Pasteurella multocida (strain Pm70): msrP, Protein-methionine-sulfoxide reductase catalytic subunit MsrP (Q9CN98; by sequence model)
- Pectobacterium atrosepticum (strain SCRI 1043 / ATCC BAA-672) (Erwinia carotovora subsp. atroseptica): msrP, Protein-methionine-sulfoxide reductase catalytic subunit MsrP (Q6DAI9; by sequence model)
- Pectobacterium carotovorum subsp. carotovorum (strain PC1): msrP, Protein-methionine-sulfoxide reductase catalytic subunit MsrP (C6DIK7; by sequence model)
- Pseudomonas aeruginosa (strain ATCC 15692 / DSM 22644 / CIP 104116 / JCM 14847 / LMG 12228 / 1C / PRS 101 / PAO1): msrP, Protein-methionine-sulfoxide reductase catalytic subunit MsrP (Q9HVA4; by sequence model)
- Pseudomonas putida (strain ATCC 47054 / DSM 6125 / CFBP 8728 / NCIMB 11950 / KT2440): msrP, Protein-methionine-sulfoxide reductase catalytic subunit MsrP (Q88DZ2; by sequence model)
- Pseudomonas syringae pv. tomato (strain ATCC BAA-871 / DC3000): msrP, Protein-methionine-sulfoxide reductase catalytic subunit MsrP (Q888N2; by sequence model)
- Ralstonia nicotianae (strain ATCC BAA-1114 / GMI1000) (Ralstonia solanacearum): msrP, Protein-methionine-sulfoxide reductase catalytic subunit MsrP (Q8XV50; by sequence model)
- Rhizobium etli (strain ATCC 51251 / DSM 11541 / JCM 21823 / NBRC 15573 / CFN 42): msrP, Protein-methionine-sulfoxide reductase catalytic subunit MsrP (Q2K9I8; by sequence model)
- Rhizobium etli (strain CIAT 652): msrP, Protein-methionine-sulfoxide reductase catalytic subunit MsrP (B3PWV0; by sequence model)
- Rhizobium meliloti (strain 1021) (Ensifer meliloti) (Sinorhizobium meliloti): msrP, Protein-methionine-sulfoxide reductase catalytic subunit MsrP (Q92QE7; by sequence model)
- Ruegeria pomeroyi (strain ATCC 700808 / DSM 15171 / DSS-3) (Silicibacter pomeroyi): msrP, Protein-methionine-sulfoxide reductase catalytic subunit MsrP (Q5LNE0; by sequence model)
- Salmonella agona (strain SL483): msrP, Protein-methionine-sulfoxide reductase catalytic subunit MsrP (B5F7N7; by sequence model)
- Salmonella arizonae (strain ATCC BAA-731 / CDC346-86 / RSK2980): msrP, Protein-methionine-sulfoxide reductase catalytic subunit MsrP (A9MNV7; by sequence model)
- Salmonella choleraesuis (strain SC-B67): msrP, Protein-methionine-sulfoxide reductase catalytic subunit MsrP (Q57J91; by sequence model)
- Salmonella dublin (strain CT_02021853): msrP, Protein-methionine-sulfoxide reductase catalytic subunit MsrP (B5FIV5; by sequence model)
- Salmonella enteritidis PT4 (strain P125109): msrP, Protein-methionine-sulfoxide reductase catalytic subunit MsrP (B5R1C0; by sequence model)
- Salmonella gallinarum (strain 287/91 / NCTC 13346): msrP, Protein-methionine-sulfoxide reductase catalytic subunit MsrP (B5REX5; by sequence model)
- Salmonella heidelberg (strain SL476): msrP, Protein-methionine-sulfoxide reductase catalytic subunit MsrP (B4TJV1; by sequence model)
- Salmonella newport (strain SL254): msrP, Protein-methionine-sulfoxide reductase catalytic subunit MsrP (B4SUN2; by sequence model)
- Salmonella paratyphi A (strain AKU_12601): msrP, Protein-methionine-sulfoxide reductase catalytic subunit MsrP (B5BGT1; by sequence model)
- Salmonella paratyphi A (strain ATCC 9150 / SARB42): msrP, Protein-methionine-sulfoxide reductase catalytic subunit MsrP (Q5PJV7; by sequence model)
- Salmonella paratyphi B (strain ATCC BAA-1250 / SPB7): msrP, Protein-methionine-sulfoxide reductase catalytic subunit MsrP (A9N876; by sequence model)
- Salmonella schwarzengrund (strain CVM19633): msrP, Protein-methionine-sulfoxide reductase catalytic subunit MsrP (B4TX85; by sequence model)
- Salmonella typhi: msrP, Protein-methionine-sulfoxide reductase catalytic subunit MsrP (P67348; by sequence model)
- Salmonella typhimurium (strain LT2 / SGSC1412 / ATCC 700720): msrP, Protein-methionine-sulfoxide reductase catalytic subunit MsrP (P67347; by sequence model)
- Serratia proteamaculans (strain 568): msrP, Protein-methionine-sulfoxide reductase catalytic subunit MsrP (A8GK68; by sequence model)
- Shigella boydii serotype 18 (strain CDC 3083-94 / BS512): msrP, Protein-methionine-sulfoxide reductase catalytic subunit MsrP (B2TWL4; by sequence model)
- Shigella dysenteriae serotype 1 (strain Sd197): msrP, Protein-methionine-sulfoxide reductase catalytic subunit MsrP (Q32HK5; by sequence model)
- Shigella sonnei (strain Ss046): msrP, Protein-methionine-sulfoxide reductase catalytic subunit MsrP (Q3Z0L8; by sequence model)
- Sinorhizobium fredii (strain NBRC 101917 / NGR234): msrP, Protein-methionine-sulfoxide reductase catalytic subunit MsrP (C3MB06; by sequence model)
- Wolinella succinogenes (strain ATCC 29543 / DSM 1740 / CCUG 13145 / JCM 31913 / LMG 7466 / NCTC 11488 / FDC 602W) (Vibrio succinogenes): msrP, Protein-methionine-sulfoxide reductase catalytic subunit MsrP (Q7MR39; by sequence model)
- Xanthomonas campestris pv. campestris (strain ATCC 33913 / DSM 3586 / NCPPB 528 / LMG 568 / P 25): msrP, Protein-methionine-sulfoxide reductase catalytic subunit MsrP (Q8PA98; by sequence model)
- Xanthomonas citri pv. citri (strain 306): msrP, Protein-methionine-sulfoxide reductase catalytic subunit MsrP (Q8PLY8; by sequence model)
- Yersinia pestis: msrP, Protein-methionine-sulfoxide reductase catalytic subunit MsrP (Q8ZAW9; by sequence model)
- Yersinia pseudotuberculosis serotype I (strain IP32953): msrP, Protein-methionine-sulfoxide reductase catalytic subunit MsrP (Q665F0; by sequence model)

Literature: PMID:26641313
